MNXR115854: DNA ligase (NAD(+))

Reaction: a 5'-phospho-[DNA] + a [DNA]-3'-hydroxyl + NAD(+) = a deoxyribonucleic acid + H(+) + beta-nicotinamide D-ribonucleotide + AMP
Mass and charge balanced.
EC numbers: 6.5.1.2 (DNA ligase (NAD(+))); 6.5.1.6 (DNA ligase (ATP or NAD(+)))

The same reaction in each source database:
- MetaCyc DNA-LIGASE-NAD+-RXN: a [DNA]-3'-hydroxyl + a 5'-phospho-[DNA] + NAD+ => a deoxyribonucleic acid + AMP + beta-nicotinamide D-ribonucleotide + H+
